TMA46 (SGD:S000005617)
Organism: Saccharomyces cerevisiae S288C
Type: Gene Ontology causal activity model

Annotated activities:
- TMA46 has mRNA binding [high throughput direct assay: PMID 23222640]
- TMA46 acts in cytoplasmic translation [genetic interaction: PMID 21076151]
- TMA46 has zinc ion binding [automatically integrated combinatorial: PMID 30358795]
Other statements:
- TMA46 (located in cytoplasm) [direct assay: PMID 10684247]